Organism: Homo sapiens

Regulation collected from pathway and interaction resources:
AR (Androgen receptor) regulates transcription of [this gene product] [HTRIdb; PMID 20610535]
ETS1 (Protein C-ets-1) induces transcription of [this gene product] [ExTRI, NTNU.Curated; PMID 24576667]
TRIM28 (Transcription intermediary factor 1-beta) regulates transcription of [this gene product] [PAZAR; PMID 17542650]

Intercellular roles and location: cell surface, intracellular, plasma membrane, receptor, transmembrane

Target: FLVCR1
Identifier: Q9Y5Y0
Protein name: Choline/ethanolamine transporter FLVCR1